Category: ANNEXIN
Organism: Homo sapiens
Source: CellChatDB complex, pathway

Members (5):
- ANXA1, FPR1, FPR2, FPR3, MT-RNR2